Pathway figure: Glycerol-induced resistance pathway
Paper: Glycerol-Induced Powdery Mildew Resistance in Wheat by Regulating Plant Fatty Acid Metabolism, Plant Hormones Cross-Talk, and Pathogenesis-Related Genes. Yinghui Li, et al. Int J Mol Sci. 2020 Jan;21(2):673. PMC7013599, F8

Caption: The glycerol-induced resistance pathway. Upon Bgt infection, the TaGLI1 and TaSSI2 were induced, and TaACT1 was reduced, which might contribute to G3P and OA18:1 accumulation. G3P accumulation might be an active defense process; OA18:1 accumulation might be not good for plant resistance. Exogenous application of glycerol increased the G3P levels and decreased the level of OA18:1. Glycerol induced some genes involved in JA synthesis (e.g., LOX, AOS, and OPRs), then induced the JA level. Glycerol reduced IAA and induced SA levels with cross-talk of plant hormones. Glycerol induced ROS accumulation, PR and Hsp90 genes expression, and cell death, then contributed resistance to Bgt in wheat.
